EC 5.6.1.5: proteasome ATPase (BRENDA) (part 3 of 4)

Protein in Arabidopsis thaliana: YMR245W (Q04019) [Gallois 2009]; RPT3 (Q9SEI4) [Brenner 2009]; studied in [Kurepa 2009, Chung 2011]
Natural substrates and products in Arabidopsis thaliana: RPT5a and RPT5b are essential for male gametophyte development, display accession-dependent redundancy and are crucial in cell cycle progression [Gallois 2009]; UNI/uni-1D interacts with the regulatory particle triple-ATPase (RPT) subunits 2a and 2b, base components of the 19S regulatory particle in the 26S proteasome [Chung 2011]
Substrates and products in Arabidopsis thaliana: ATP + H2O + polypeptide -> ADP + phosphate + unfolded polypeptide [Gallois 2009]
Inhibitors (-) in Arabidopsis thaliana: RPT5b expression is highly increased when proteasome functioning is defective [Gallois 2009]
Function in Arabidopsis thaliana: malfunction (RPT2a is an upstream signaling component for inducing both defense and morphological phenotypes in the uni-1D mutant. Loss of function of RPT2a suppresses the uni-1D-induced phenotypes caused by the activated cytokinin signaling) [Chung 2011]
Source tissue in Arabidopsis thaliana: gametophyte [Gallois 2009]; seedling [Brenner 2009, Kurepa 2009]
Variants in Arabidopsis thaliana: G158E (the mutation impairs the light-specific hypocotyl elongation response elicited by class I S(1)-b-methyl-a,b-diaminopropionic acid, the mutated amino acid site resides within the full AAA-ATPase domain) [Brenner 2009]; loss of function of the subunit regulatory particle AAA ATPase RPT2a causes a weak defect in 26S proteasome activity and leads to an enlargement of leaves, stems, flowers, fruits, seeds, and embryos [Kurepa 2009]
Names used in Arabidopsis thaliana: regulatory particle 5a (AAA-ATPase of the proteasome regulatory particle) [Gallois 2009]; regulatory particle 5b (AAA-ATPase of the proteasome regulatory particle) [Gallois 2009]; RPT5a [Gallois 2009]; RPT5b [Gallois 2009]; proteosomal regulatory particle AAA-ATPase-3 [Brenner 2009]; Rpt3 [Brenner 2009]; 26S proteasome [Kurepa 2009]; 26SP [Kurepa 2009]; RPT2a [Kurepa 2009]; RPT2b (the RPT2b protein represents 30% or less of the total RPT2 pool in wild-type seedlings) [Kurepa 2009]; subunit regulatory particle AAA ATPase [Kurepa 2009]; RPT2a (base components of the 19S regulatory particle in the 26S proteasome) [Chung 2011]; RPT2b (base components of the 19S regulatory particle in the 26S proteasome) [Chung 2011]

Protein in Haloferax volcanii: pan1 (D4GUJ7), pan2 (Q5UT56) (pan1 (D4GUJ7): PanA; isozyme PanA; pan2 (Q5UT56): PanB; isozyme PanB) [Reuter 2004]; pan1 (D4GUJ7) (panA gene product; isogenic mutant strain of panA) [Kirkland 2008]
Substrates and products in Haloferax volcanii: the Pan proteins are part of the 5-member proteasome isoforms, the five proteins are differentially regulated by a posttranscriptional mechanism, e.g. PanA remains relatively constant, a coiled-coil structure at the N-terminus of Pan is involved in substrate recognition [Reuter 2004]; the Pan proteins are part of the 5-member proteasome isoforms, the five proteins are differentially regulated by a posttranscriptional mechanism, e.g. PanB increases 7fold in the stationary phase, a coiled-coil structure at the N-terminus of Pan is involved in substrate recognition [Reuter 2004]
Source tissue in Haloferax volcanii: expression level during growth phases [Reuter 2004]
Subunits in Haloferax volcanii: x * 45410, amino acid sequence calculation [Reuter 2004]; x * 45664, amino acid sequence calculation [Reuter 2004]; the Pan proteins are part of the 5-member proteasome isoforms, the five proteins are differentially regulated, a coiled-coil structure at the N-terminus of Pan is involved in substrate recognition [Reuter 2004]
Molecular weight in Haloferax volcanii: 45410 Da (x * 45410, amino acid sequence calculation) [Reuter 2004]; 45664 Da (x * 45664, amino acid sequence calculation) [Reuter 2004]
pI in Haloferax volcanii: 4.3 (sequence calculation) [Reuter 2004]; 4.5 (sequence calculation) [Reuter 2004]
Cloning in Haloferax volcanii: gene panA, DNA and amino acid sequence determination and analysis, phylogenetic analysis, expression of His-tagged enzyme in Escherichia coli strain BL21(DE3) [Reuter 2004]; gene panB, DNA and amino acid sequence determination and analysis, phylogenetic analysis, expression of His-tagged enzyme in Escherichia coli strain BL21(DE3) [Reuter 2004]; expressed in Escherichia coli, strains DH5alpha and GM2163, pCR-BluntII-TOPO to generate plasmid pJAM636, transformed into Haloferax volcanii DS70, recombinant strain, plasmids pJAM650, pJAM1012 Haloferax volcanii [Kirkland 2008]
Purification in Haloferax volcanii: recombinant His-tagged enzyme from Escherichia coli strain BL21(DE3) by nickel affinity chromatography [Reuter 2004]; gel filtration [Kirkland 2008]
Names used in Haloferax volcanii: PanA [Reuter 2004, Kirkland 2008]; PanB [Reuter 2004]; proteasome-activating nucleotidase [Reuter 2004]; proteasome-activating nucleotidase A [Kirkland 2008]
Specific activity (µmol/min/mg) in Haloferax volcanii: comparative proteomic analysis of wild-type cells and those lacking proteasomal function through deletion of the proteasome-activating nucleotidase PanA, reduced growth rate and cell yield of mutant strain, enriched proteins exclusive to or more abundant in the panA mutant includes cell division, dihydroxyacetone kinase-linked phosphoenolpyruvate phosphotransferase and oxidoreductase homologs, differences in transcriptional regulation and signal transduction proteins, proteasome deficiency causes an up-regulation of stress responses, components of the Fe-S cluster assembly, protein-folding, DNA binding and repair, oxidative and osmotic stress, phosphorus assimilation, and polyphosphate synthesis systems enriched in panA mutants [Kirkland 2008]

Protein in Schistosoma mansoni: RPT1 (A9NI52), RPT4 (A9NI53), RPT5a (A9NI54), RPT6 (A9NI59), RPT3 (A9NI60), RPT4 (A9NI61) (RPT1 (A9NI52): Rpt1; RPT4 (A9NI53): Rpt2; RPT5a (A9NI54): Rpt5a; RPT5a (A9NI54): Rpt5b; RPT6 (A9NI59): Rpt6; RPT3 (A9NI60): Rpt3; RPT4 (A9NI61): Rpt4) [Pereira-Junior 2013]
Function in Schistosoma mansoni: metabolism (the ubiquitin-proteasome system is responsible for degradation of the majority of intracellular proteins in eukaryotic cells. The 26S proteasome proteolytic complex is composed of a 20S core particle responsible for protein degradation and the 19S lid which plays a role in the recognition of polyubiquitinated substrates. The 19S regulatory particle (Rps) is composed of ATPase (Rpt) and non-ATPase (Rpn) subunits) [Pereira-Junior 2013]
Source tissue in Schistosoma mansoni: expression profile of 19S Rpt subunits in the larvae and adult stage of the Schistosoma mansoni life cycle, overview [Pereira-Junior 2013]
Cloning in Schistosoma mansoni: gene RPT1, phylogenetic analysis [Pereira-Junior 2013]; gene RPT2, phylogenetic analysis [Pereira-Junior 2013]; gene RPT3, phylogenetic analysis [Pereira-Junior 2013]; gene RPT4, phylogenetic analysis [Pereira-Junior 2013]; gene RPT5a, phylogenetic analysis [Pereira-Junior 2013]; gene RPT5b, phylogenetic analysis [Pereira-Junior 2013]; gene RPT6, phylogenetic analysis [Pereira-Junior 2013]
Names used in Schistosoma mansoni: 19S ATPase proteasome subunit [Pereira-Junior 2013]; 19S Rpt subunit [Pereira-Junior 2013]; 26S proteasome subunit ATPase 2 [Pereira-Junior 2013]; Rpt1 [Pereira-Junior 2013]; Rpt2 [Pereira-Junior 2013]; Rpt3 [Pereira-Junior 2013]; Rpt4 [Pereira-Junior 2013]; RPT5a [Pereira-Junior 2013]; RPT5b [Pereira-Junior 2013]; Rpt6 [Pereira-Junior 2013]

Protein in Archaeoglobus fulgidus: studied in [Zwickl 1999]; pan (O28303) [Djuranovic 2009, Majumder 2019]
Reaction and mechanism in Archaeoglobus fulgidus: ATP + H2O + polypeptide = ADP + phosphate + unfolded polypeptide (belongs to the AAA-type superfamily and, like EC 3.6.4.5, minus-end-directed kinesin ATPase, is involved in channel gating and polypeptide unfolding before proteolysis in the proteasome. Six ATPase subunits are present in the regulatory particle (RP) of 26S proteasome) [Zwickl 1999]
Natural substrates and products in Archaeoglobus fulgidus: ATP + H2O + polypeptide -> ADP + phosphate + unfolded polypeptide [Zwickl 1999, Majumder 2019]
Subunits in Archaeoglobus fulgidus: hexamer (PAN forms a hexameric ring which subunits consist of an N-terminal coiled-coil and a C-terminal oligosaccharide-binding domain OB. PAN-N can act as chaperone. The structure suggests a molecular mechanism for substrate processing based on concerted radial motions of the coiled coils relative to the rings) [Djuranovic 2009]; monomer (each PAN-N monomer consists of an N-terminal coiled-coil helix and a C-terminal OB domain. The helices form two-strands coiled coils, while the OB domains associate into hexameric rings. Thus the structure can be described as a trimer of dimers) [Djuranovic 2009]; hexamer (single-particle cryoelectron microscopy) [Majumder 2019]
Crystal structure in Archaeoglobus fulgidus: the structure is solved by molecular replacement with the N-terminal actinobacterial proteasomal ATPase oligosaccharide-binding domain OB1 as the search model. Each PAN-N monomer consists of an N-terminal coiled-coil helix and a C-terminal OB domain. The helices form two-strands coiled coils, while the OB domains associate into hexameric rings. Thus the structure can be described as a trimer of dimers [Djuranovic 2009]
Cloning in Archaeoglobus fulgidus: complete genome sequenced [Zwickl 1999]; expressed in Escherichia coli BL21-CodonPlus (DE3)-RIL cells [Majumder 2019]
Purification in Archaeoglobus fulgidus: His-tag purification resin chromatography, MonoQ column chromatography, and Superose 6 gel filtration [Majumder 2019]
Names used in Archaeoglobus fulgidus: archaeal proteasomal ATPase PAN [Djuranovic 2009]; PAN-N (N-terminal archaeal proteasomal ATPase) [Djuranovic 2009]; AAA-ATPase [Majumder 2019]; PAN [Majumder 2019]; PAN-CP complex [Majumder 2019]; proteasome-activating nucleotidase [Majumder 2019]

Protein in Drosophila melanogaster: studied in [Mueller 2006, Vernace 2007, Szabo 2007]
Natural substrates and products in Drosophila melanogaster: ATP + H2O + polypeptide => ADP + phosphate + unfolded polypeptide [Vernace 2007, Szabo 2007]
Substrates and products in Drosophila melanogaster: ATP + H2O + polypeptide -> ADP + phosphate + unfolded polypeptide (Pros26.4 negatively regulates Hairless at the genetic and molecular level. Depletion of Pros26.4 results in a specific stabilization of the Hairless protein, but not in stabilization of the intracellular domain of Notch or the effector protein Suppressor of Hairless. Thus, the Hairless-Pros26.4 interaction provides a novel mechanism of positive regulation of Notch signalling) [Mueller 2006]
Inhibitors (-) in Drosophila melanogaster: a decline in proteasome activity with the aging process is shown [Vernace 2007]; PSI (proteasome inhibitor) [Vernace 2007]
Source tissue in Drosophila melanogaster: larva [Szabo 2007]; pupa [Szabo 2007]
Post-translational modification in Drosophila melanogaster: phosphoprotein (multiphosphorylation) [Szabo 2007]
pH optimum in Drosophila melanogaster: 7.4 (in-gel proteasome activity assay) [Vernace 2007]
Temperature optimum in Drosophila melanogaster: 37 °C (in-gel proteasome activity assay) [Vernace 2007]
Cloning in Drosophila melanogaster: the Rpt1/p48B gene is cloned into the pCaSpeR4-Ubi-promoter plasmid [Szabo 2007]
Purification in Drosophila melanogaster: proteins are extracted from pupae and larvae of Drosophila melanogaster [Szabo 2007]
Application in Drosophila melanogaster: medicine (the finding that the disassembly of the 26S proteasome is an old-age event could explain the presence of protein deposits containing ubiquitinated proteins and oxidatively modified proteins in nonpathologic aging, as well as in a variety of aging-related neurodegenerative disorders) [Vernace 2007]
Names used in Drosophila melanogaster: Pros26.4 (one of six AAA-ATPases that form the base of the 19S regulatory particle of the 26S proteasome) [Mueller 2006]; 26S proteasome [Vernace 2007, Szabo 2007]; proteasome ATPase [Vernace 2007]; Rpt1/p48B ATPase subunit [Szabo 2007]

Protein in Oryctolagus cuniculus: studied in [Oberdorf 2006, Besche 2009a, Peth 2010]
Natural substrates and products in Oryctolagus cuniculus: ATP + H2O + polypeptide => ADP + phosphate + unfolded polypeptide [Oberdorf 2006]
Substrates and products in Oryctolagus cuniculus: ATP + H2O + polypeptide -> ADP + phosphate + unfolded polypeptide [Besche 2009a]
Inhibitors (-) in Oryctolagus cuniculus: hemin (inhibitor of proteasome 19S ATPases) [Oberdorf 2006]
Function in Oryctolagus cuniculus: physiological function (cofactor requirements for conjugate binding and the contributions of individual 19S subunits to this process are defined. The initial high-affinity association depends only on the ubiquitin chain, is stimulated by ATP binding, but is also readily reversible. Then a temperature-dependent step that requires ATP hydrolysis and a loose domain on the ubiquitinated protein leads to tighter binding of the substrate. This step precedes the removal and disassembly of the ubiquitin chain and seems to serve an editing function that distinguishes proteins capable of complete hydrolysis) [Peth 2010]
Localisation in Oryctolagus cuniculus: cytosol [Oberdorf 2006]; nucleus [Oberdorf 2006]
Source tissue in Oryctolagus cuniculus: reticulocyte (cell-free reticulocyte lysate-based system) [Oberdorf 2006]; skeletal muscle [Besche 2009a]
pH optimum in Oryctolagus cuniculus: 7.5 (ATPase activity assay) [Oberdorf 2006]
Temperature optimum in Oryctolagus cuniculus: 37 °C (ATPase activity assay) [Oberdorf 2006]
Purification in Oryctolagus cuniculus: proteasomes are prepared from rabbit reticulocyte lysates [Oberdorf 2006]; glutathione Sepharose column chromatography and Ni-NTA resin column chromatography [Besche 2009a]
Names used in Oryctolagus cuniculus: 26S-proteasome [Oberdorf 2006]; 26S proteasome [Besche 2009a]; 19S ATPase [Peth 2010]

Protein in Solanum lycopersicum: studied in [Ito 1997]; cultivars H-88-78-1 and Punjab Chhuhara [Sahu 2016]
Reaction and mechanism in Solanum lycopersicum: ATP + H2O + polypeptide = ADP + phosphate + unfolded polypeptide (belongs to the AAA-type superfamily and, like EC 3.6.4.5, minus-end-directed kinesin ATPase, is involved in channel gating and polypeptide unfolding before proteolysis in the proteasome. Six ATPase subunits are present in the regulatory particle (RP) of 26S proteasome) [Ito 1997]
Natural substrates and products in Solanum lycopersicum: ATP + H2O + polypeptide -> ADP + phosphate + unfolded polypeptide [Ito 1997, Sahu 2016]
Function in Solanum lycopersicum: physiological function (the enzyme regulates Tomato leaf curl New Delhi virus transcription and activates hypersensitive response in tomato. Enzyme overexpression results in activation of programmed cell death and antioxidant enzymes system) [Sahu 2016]
Subunits in Solanum lycopersicum: x * 69000, GST-tagged enzyme, SDS-PAGE [Sahu 2016]
Cloning in Solanum lycopersicum: several subunit genes of the 20S catalytic core and the 19/22S regulatory complex have been isolated [Ito 1997]; expressed in Escherichia coli BL21(DE3) cells [Sahu 2016]
Purification in Solanum lycopersicum: glutathione-Sepharose column chromatography [Sahu 2016]
Names used in Solanum lycopersicum: 26S proteasomal subunit RPT4a [Sahu 2016]; 26S proteasome [Sahu 2016]; SlRPT4 [Sahu 2016]

Protein in Spinacia oleracea: studied in [Ito 1997]
Reaction and mechanism in Spinacia oleracea: ATP + H2O + polypeptide = ADP + phosphate + unfolded polypeptide (belongs to the AAA-type superfamily and, like EC 3.6.4.5, minus-end-directed kinesin ATPase, is involved in channel gating and polypeptide unfolding before proteolysis in the proteasome. Six ATPase subunits are present in the regulatory particle (RP) of 26S proteasome) [Ito 1997]
Natural substrates and products in Spinacia oleracea: ATP + H2O + polypeptide -> ADP + phosphate + unfolded polypeptide [Ito 1997]
Source tissue in Spinacia oleracea: cotyledon [Ito 1997]; hypocotyl [Ito 1997]; root [Ito 1997]; seed [Ito 1997]; seedling [Ito 1997]; shoot [Ito 1997]
Cloning in Spinacia oleracea: cDNAs encoding 26Sproteasome subunits, genes SOPSC8, SOPSC1 and SOPRS7 from the 19/22S regulatory complex [Ito 1997]
Purification in Spinacia oleracea: 26Sproteasome [Ito 1997]
Names used in Spinacia oleracea: 26S proteasome [Ito 1997]

Protein in Plasmodium falciparum: most lethal form of human malaria [Certad 1999]
Reaction and mechanism in Plasmodium falciparum: ATP + H2O + polypeptide = ADP + phosphate + unfolded polypeptide (belongs to the AAA-type superfamily and, like EC 3.6.4.5, minus-end-directed kinesin ATPase, is involved in channel gating and polypeptide unfolding before proteolysis in the proteasome. Six ATPase subunits are present in the regulatory particle (RP) of 26S proteasome) [Certad 1999]
Natural substrates and products in Plasmodium falciparum: ATP + H2O + polypeptide -> ADP + phosphate + unfolded polypeptide [Certad 1999]
Inhibitors (-) in Plasmodium falciparum: lactacystin (specific inhibitor of the eukaryotic proteasome) [Certad 1999]
Localisation in Plasmodium falciparum: cytosol [Certad 1999]; nucleus [Certad 1999]
Molecular weight in Plasmodium falciparum: 50000 Da (S4 ATPase, SDS-PAGE) [Certad 1999]; 2000000 Da (26S proteasome, ATP-dependent proteolytic complex) [Certad 1999]
Cloning in Plasmodium falciparum: cloning of a cDNA encoding the proteasome subunit 4 ATPase, gene PSF4, PCR and DNA sequencing [Certad 1999]
Application in Plasmodium falciparum: medicine (molecular analysis of this parasite, new means to combat drug resistance in malaria, PSF4 may be a target for the development of new antimalarial drugs that will be effective against chloroquine-resistant parasites) [Certad 1999]
Names used in Plasmodium falciparum: 26S proteasome [Certad 1999]; proteasome S4 ATPase [Certad 1999]

Protein in Escherichia coli: studied in [Katayama 1996, Wilson 2000, Bashore 2015]
Reaction and mechanism in Escherichia coli: ATP + H2O + polypeptide = ADP + phosphate + unfolded polypeptide (belongs to the AAA-type superfamily and, like EC 3.6.4.5, minus-end-directed kinesin ATPase, is involved in channel gating and polypeptide unfolding before proteolysis in the proteasome. Six ATPase subunits are present in the regulatory particle (RP) of 26S proteasome) [Katayama 1996, Wilson 2000]
Natural substrates and products in Escherichia coli: ATP + H2O + polypeptide -> ADP + phosphate + unfolded polypeptide [Katayama 1996, Wilson 2000]
Substrates and products in Escherichia coli: ATP + H2O + gene-3-protein -> ADP + phosphate + unfolded gene-3-protein [Bashore 2015]
Activators (+) in Escherichia coli: Ubp6 (polyubiquitin-bound Ubp6 stimulates the enzyme activity) [Bashore 2015]
KM in Escherichia coli: 0.28 mM for ATP (HslU) [Wilson 2000]; 0.55 mM for ATP [Wilson 2000]
Subunits in Escherichia coli: hexamer [Bashore 2015]
Cloning in Escherichia coli: expressed in Escherichia coli Rosetta II (DE3) cells [Bashore 2015]
Names used in Escherichia coli: hslVU (homolog to the ATPase subunit of eukaryotic 26S proteasome) [Katayama 1996]; Rpt [Bashore 2015]

Protein in Thermoplasma sp.: acidophilum [Ito 1997, Mason 1998, Zwickl 1999, Gorbea 2000]; studied in [Rivett 1997]
Reaction and mechanism in Thermoplasma sp.: ATP + H2O + polypeptide = ADP + phosphate + unfolded polypeptide (belongs to the AAA-type superfamily and, like EC 3.6.4.5, minus-end-directed kinesin ATPase, is involved in channel gating and polypeptide unfolding before proteolysis in the proteasome. Six ATPase subunits are present in the regulatory particle (RP) of 26S proteasome) [Ito 1997, Rivett 1997, Mason 1998, Zwickl 1999, Gorbea 2000]
Natural substrates and products in Thermoplasma sp.: ATP + H2O + polypeptide -> ADP + phosphate + unfolded polypeptide [Ito 1997, Rivett 1997, Mason 1998, Zwickl 1999, Gorbea 2000]
Molecular weight in Thermoplasma sp.: 700000 Da (proteasome, multicatalytic proteinase complex, central catalytic core) [Rivett 1997, Mason 1998]; 700000 Da (regulatory complex PA700) [Mason 1998]; 2000000 Da (26S proteasome, ATP-dependent proteolytic complex) [Mason 1998]; 700000 Da [Zwickl 1999]
Purification in Thermoplasma sp.: 26Sproteasome [Mason 1998]
Names used in Thermoplasma sp.: 26S proteasome [Ito 1997, Mason 1998, Gorbea 2000]; proteasome S4 ATPase [Zwickl 1999, Gorbea 2000]

Protein in Manduca sexta: studied in [Akiyama 1995]; tobacco hornworm moth [Loew 1997]
Reaction and mechanism in Manduca sexta: ATP + H2O + polypeptide = ADP + phosphate + unfolded polypeptide (belongs to the AAA-type superfamily and, like EC 3.6.4.5, minus-end-directed kinesin ATPase, is involved in channel gating and polypeptide unfolding before proteolysis in the proteasome. Six ATPase subunits are present in the regulatory particle (RP) of 26S proteasome) [Akiyama 1995, Loew 1997]
Natural substrates and products in Manduca sexta: ATP + H2O + polypeptide -> ADP + phosphate + unfolded polypeptide [Akiyama 1995, Loew 1997]
Source tissue in Manduca sexta: muscle [Loew 1997]
Molecular weight in Manduca sexta: 47000 Da (SDS-PAGE) [Loew 1997]
Cloning in Manduca sexta: cDNA clone encoding MS73 [Loew 1997]
Names used in Manduca sexta: 26S proteasome [Loew 1997]; MS73 (26S proteasome subunit) [Loew 1997]

Protein in Rhodococcus erythropolis: studied in [Wilson 2000]; arc (O50202) [Djuranovic 2009]
Reaction and mechanism in Rhodococcus erythropolis: ATP + H2O + polypeptide = ADP + phosphate + unfolded polypeptide (belongs to the AAA-type superfamily and, like EC 3.6.4.5, minus-end-directed kinesin ATPase, is involved in channel gating and polypeptide unfolding before proteolysis in the proteasome. Six ATPase subunits are present in the regulatory particle (RP) of 26S proteasome) [Wilson 2000]
Natural substrates and products in Rhodococcus erythropolis: ATP + H2O + polypeptide -> ADP + phosphate + unfolded polypeptide [Wilson 2000]
Subunits in Rhodococcus erythropolis: hexamer (ARC forms a hexameric ring which consist of an N-terminal coiled-coil and a C-terminal oligosaccharide-binding domain OB. In ARC-N, the OB-domains are duplicated and form separate rings. It can act as chaperone, preventing the aggregation of heterologous proteins in vitro, and this activity is preserved in various chimeras. The structure suggests a molecular mechanism for substrate processing based on concerted radial motions of the coiled coils relative to the rings) [Djuranovic 2009]; monomer (one ARC-N monomer consists of two oligosaccharide-binding domains in tandem, the first from Ser80 to Tyr136 (OB1) and the second from Gly140 to Lys217 (OB2). The domains associate separately into hexameric rings) [Djuranovic 2009]
Crystal structure in Rhodococcus erythropolis: structure solved by multiple isomorphous replacement. One ARC-N monomer consists of two oligosaccharide-binding domains in tandem, the first from Ser80 to Tyr136 (OB1) and the second from Gly140 to Lys217 (OB2). The domains associate separately into hexameric rings [Djuranovic 2009]
Names used in Rhodococcus erythropolis: actinobacterial proteasomal ATPase ARC [Djuranovic 2009]; ARC-N (N-terminal actinobacterial proteasomal ATPase) [Djuranovic 2009]

Protein in Oryza sativa: rice [Ito 1997, Certad 1999]; studied in [Shibahara 2004]
Reaction and mechanism in Oryza sativa: ATP + H2O + polypeptide = ADP + phosphate + unfolded polypeptide (belongs to the AAA-type superfamily and, like EC 3.6.4.5, minus-end-directed kinesin ATPase, is involved in channel gating and polypeptide unfolding before proteolysis in the proteasome. Six ATPase subunits are present in the regulatory particle (RP) of 26S proteasome) [Ito 1997, Certad 1999]
Natural substrates and products in Oryza sativa: ATP + H2O + polypeptide -> ADP + phosphate + unfolded polypeptide [Ito 1997, Certad 1999]
Source tissue in Oryza sativa: callus [Shibahara 2004]
Subunits in Oryza sativa: the 26S proteasome consisting of a 20S proteasome and a pair of 19S regulatory particles (RP) plays important roles in degradation of the ubiquitinated protein in eukaryotic cells.The RP consists of six different ATPase subunits and, at least, 11 non-ATPase subunits [Shibahara 2004]
Cloning in Oryza sativa: several subunit genes of the 20S catalytic core and the 19/22S regulatory complex have been isolated [Ito 1997]
Names used in Oryza sativa: proteasome S4 ATPase [Certad 1999]

Protein in Bifidobacterium longum subsp. infantis ATCC 15697 / Bifidobacterium longum subsp. infantis DSM 20088 / Bifidobacterium longum subsp. infantis JCM 1222 / Bifidobacterium longum subsp. infantis NCTC 11817 / Bifidobacterium longum subsp. infantis S12: arc (B7GUP3) [Guzman-Rodriguez 2015]
Natural substrates and products in Bifidobacterium longum subsp. infantis ATCC 15697 / Bifidobacterium longum subsp. infantis DSM 20088 / Bifidobacterium longum subsp. infantis JCM 1222 / Bifidobacterium longum subsp. infantis NCTC 11817 / Bifidobacterium longum subsp. infantis S12: ATP + H2O -> ADP + phosphate [Guzman-Rodriguez 2015]
Substrates and products in Bifidobacterium longum subsp. infantis ATCC 15697 / Bifidobacterium longum subsp. infantis DSM 20088 / Bifidobacterium longum subsp. infantis JCM 1222 / Bifidobacterium longum subsp. infantis NCTC 11817 / Bifidobacterium longum subsp. infantis S12: ATP + H2O -> ADP + phosphate (highly preferred substrate) [Guzman-Rodriguez 2015]; CTP + H2O -> CDP + phosphate [Guzman-Rodriguez 2015]; GTP + H2O -> GDP + phosphate [Guzman-Rodriguez 2015]; Bl-ARC has a preference for ATP as substrate (100%) when compared against GTP (28%), CTP (31%), and UTP (1.5%) [Guzman-Rodriguez 2015]

References:
[Akiyama 1995] Akiyama, K.; Yokota, K.; Kagawa, S.; Shimbara, N.; DeMartino, G.N.; Slaughter, C.A.; Noda, C.; Tanaka, K. cDNA cloning of a new putative ATPase subunit p45 of the human 26S proteasome, a homolog of yeast transcriptional factor Sug1p (1995), FEBS Lett., 363, 151-156.
[Katayama 1996] Katayama, T.; Kubota, T.; Takata, M.; Akimitsu, N.; Sekimizu, K. Disruption of the hslU gene, which encodes an ATPase subunit of the eukaryotic 26S proteasome homolog in Escherichia coli, suppresses the temperature-sensitive dnaA46 mutation (1996), Biochem. Biophys. Res. Commun., 229, 219-224.
[Ito 1997] Ito, N.; Tomizawa, K.; Tanaka, K.; Matsui, M.; Kendrick, R.E.; Sato, T.; Nakagawa, H. Characterization of 26S proteasome alpha- and beta-type and ATPase subunits from spinach and their expression during early stages of seedling development (1997), Plant Mol. Biol., 34, 307-316.
[Rivett 1997] Rivett, A.J.; Mason, G.G.F.; Murray, R.Z.; Reidlinger, J. Regulation of proteasome structure and function (1997), Mol. Biol. Rep., 24, 99-102.
[Loew 1997] Loew, P.; Bussell, K.; Dawson, S.P.; Billett, M.A.; Mayer, R.J.; Reynolds, S.E. Expression of a 26S proteasome ATPase subunit, MS73, in muscles that undergo developmentally programmed cell death, and its control by ecdysteroid hormones in the insect Manduca sexta (1997), FEBS Lett., 400, 345-349.
[Mason 1998] Mason, G.G.; Murray, R.Z.; Pappin, D.; Rivett, A.J. Phosphorylation of ATPase subunits of the 26S proteasome (1998), FEBS Lett., 430, 269-274.
[Certad 1999] Certad, G.; Abrahem, A.; Georges, E. Cloning and partial characterization of the proteasome S4 ATPase from Plasmodium falciparum (1999), Exp. Parasitol., 93, 123-131.
[Zwickl 1999] Zwickl, P.; Ng, D.; Woo, K.M.; Klenk, H.P.; Goldberg, A.L. An archaebacterial ATPase, homologous to ATPases in the eukaryotic 26 S proteasome, activates protein breakdown by 20 S proteasomes (1999), J. Biol. Chem., 274, 26008-26014.
[Gorbea 2000] Gorbea, C.; Taillandier, D.; Rechsteiner, M. Mapping subunit contacts in the regulatory complex of the 26 S proteasome. S2 and S5b form a tetramer with ATPase subunits S4 and S7 (2000), J. Biol. Chem., 275, 875-882.
[Wilson 2000] Wilson, H.L.; Ou, M.S.; Aldrich, H.C.; Maupin-Furlow, J. Biochemical and physical properties of the Methanococcus jannaschii 20S proteasome and PAN, a homolog of the ATPase (Rpt) subunits of the eucaryal 26S proteasome (2000), J. Bacteriol., 182, 1680-1692.
[Reuter 2004] Reuter, C.J.; Kaczowka, S.J.; Maupin-Furlow, J.A. Differential regulation of the PanA and PanB proteasome-activating nucleotidase and 20S proteasomal proteins of the haloarchaeon Haloferax volcanii (2004), J. Bacteriol., 186, 7763-7772.
[Shibahara 2004] Shibahara, T.; Kawasaki, H.; Hirano, H. Mass spectrometric analysis of expression of ATPase subunits encoded by duplicated genes in the 19S regulatory particle of rice 26S proteasome (2004), Arch. Biochem. Biophys., 421, 34-41.
[Mueller 2006] Mueller, D.; Nagel, A.C.; Maier, D.; Preiss, A. A molecular link A molecular link between Hairless and Pros26.4, a member of the AAA-ATPase subunits of the proteasome 19S regulatory particle in Drosophila (2006), J. Cell Sci., 119, 250-258.
[Vernace 2007] Vernace, V.A.; Arnaud, L.; Schmidt-Glenewinkel, T.; Figueiredo-Pereira, M.E. Aging perturbs 26S proteasome assembly in Drosophila melanogaster (2007), FASEB J., 21, 2672-2682.
[Oberdorf 2006] Oberdorf, J.; Carlson, E.J.; Skach, W.R. Uncoupling proteasome peptidase and ATPase activities results in cytosolic release of an ER polytopic protein (2006), J. Cell Sci., 119, 303-313.
[Szabo 2007] Szabo, A.; Pal, M.; Deak, P.; Kiss, P.; Ujfaludi, Z.; Pankotai, T.; Lipinszki, Z.; Udvardy, A. Molecular characterization of the Rpt1/p48B ATPase subunit of the Drosophila melanogaster 26S proteasome (2007), Mol. Genet. Genomics, 278, 17-29.
[Kirkland 2008] Kirkland, P.A.; Gil, M.A.; Karadzic, I.M.; Maupin-Furlow, J.A. Genetic and proteomic analyses of a proteasome-activating nucleotidase A mutant of the haloarchaeon Haloferax volcanii (2008), J. Bacteriol., 190, 193-205.
[Besche 2009a] Besche, H.; Haas, W.; Gygi, S.; Goldberg, A. Isolation of mammalian 26S proteasomes and p97/VCP complexes using the ubiquitin-like domain from HHR23B reveals novel proteasome-associated proteins (2009), Biochemistry, 23, 943-947.
[Gallois 2009] Gallois, J.L.; Guyon-Debast, A.; Lecureuil, A.; Vezon, D.; Carpentier, V.; Bonhomme, S.; Guerche, P. The Arabidopsis proteasome RPT5 subunits are essential for gametophyte development and show accession-dependent redundancy (2009), Plant Cell, 21, 442-459.
[Brenner 2009] Brenner, E.D.; Feinberg, P.; Runko, S.; Coruzzi, G.M. A mutation in the Proteosomal Regulatory Particle AAA-ATPase-3 in Arabidopsis impairs the light-specific hypocotyl elongation response elicited by a glutamate receptor agonist, BMAA (2009), Plant Mol. Biol., 70, 523-533.
[Kurepa 2009] Kurepa, J.; Wang, S.; Li, Y.; Zaitlin, D.; Pierce, A.J.; Smalle, J.A. Loss of 26S proteasome function leads to increased cell size and decreased cell number in Arabidopsis shoot organs (2009), Plant Physiol., 150, 178-189.
[Djuranovic 2009] Djuranovic, S.; Hartmann, M.D.; Habeck, M.; Ursinus, A.; Zwickl, P.; Martin, J.; Lupas, A.N.; Zeth, K. Structure and activity of the N-terminal substrate recognition domains in proteasomal ATPases (2009), Mol. Cell, 34, 580-590.
[Peth 2010] Peth, A.; Uchiki, T.; Goldberg, A.L. ATP-dependent steps in the binding of ubiquitin conjugates to the 26S proteasome that commit to degradation (2010), Mol. Cell, 40, 671-681.
[Chung 2011] Chung, K.; Tasaka, M. RPT2a, a 26S proteasome AAA-ATPase, is directly involved in Arabidopsis CC-NBS-LRR protein uni-1D-induced signaling pathways (2011), Plant Cell Physiol., 52, 1657-1664.
[Pereira-Junior 2013] Pereira-Junior, O.S.; Pereira, R.V.; Silva, C.S.; Castro-Borges, W.; Sa, R.G.; Cabral, F.J.; Silva, S.H.; Soares, C.S.; Morais, E.R.; Moreira, E.B.; Magalhaes, L.G.; de Paula, F.M.; Rodrigues, V. Investigation on the 19S ATPase proteasome subunits (Rpt1-6) conservation and their differential gene expression in Schistosoma mansoni (2013), Parasitol. Res., 112, 235-242.
[Bashore 2015] Bashore, C.; Dambacher, C.M.; Goodall, E.A.; Matyskiela, M.E.; Lander, G.C.; Martin, A. Ubp6 deubiquitinase controls conformational dynamics and substrate degradation of the 26S proteasome (2015), Nat. Struct. Mol. Biol., 22, 712-719 .
[Majumder 2019] Majumder, P.; Rudack, T.; Beck, F.; Danev, R.; Pfeifer, G.; Nagy, I.; Baumeister, W. Cryo-EM structures of the archaeal PAN-proteasome reveal an around-the-ring ATPase cycle (2019), Proc. Natl. Acad. Sci. USA, 116, 534-539 .
[Sahu 2016] Sahu, P.P.; Sharma, N.; Puranik, S.; Chakraborty, S.; Prasad, M. Tomato 26S proteasome subunit RPT4a regulates ToLCNDV transcription and activates hypersensitive response in tomato (2016), Sci. Rep., 6, 27078 .
[Guzman-Rodriguez 2015] Guzman-Rodriguez, M.; de la Rosa, A.P.; Santos, L. Characterization of ATPase activity of the AAA ARC from Bifidobacterium longum subsp. infantis (2015), Acta Biochim. Pol., 62, 221-227 .